protein XRP2
KEGG ortholog K18272
Symbol: RP2

## Diseases
* Retinitis pigmentosa (H00527)

## Functional classification
* KEGG Orthology (KO) > Brite Hierarchies > Protein families: signaling and cellular processes > Cilium and associated proteins
* KEGG Orthology (KO) > Brite Hierarchies > Protein families: signaling and cellular processes > Exosome
* Cilium and associated proteins > Primary cilia and associated proteins > Other primary cilia associated proteins
* Exosome > Exosomal proteins > Exosomal proteins of other body fluids (saliva and urine)

## Genes in model organisms
* Homo sapiens (human): RP2
* Mus musculus (house mouse): Rp2
* Caenorhabditis elegans (nematode): rpi-2
* Rattus norvegicus (rat): Rp2
* Danio rerio (zebrafish): rp2

## References
* Bartolini F et al. Functional overlap between retinitis pigmentosa 2 protein and the tubulin-specific chaperone cofactor C. J Biol Chem 277:14629-34 (2002) doi:10.1074/jbc.M200128200
